EC 3.4.21.54: gamma-Renin (BRENDA)
Reaction: Cleavage of the Leu-/-Leu bond in synthetic tetradecapeptide renin substrate (horse), to produce angiotensin I, but not active on natural angiotensinogen, unlike renin (EC 3.4.23.15). Also hydrolyses Bz-Arg-p-nitroanilide
Class: Hydrolases > Acting on peptide bonds (peptidases) > Serine endopeptidases
Synonyms: renin, gamma-, MGK-16, kallikrein 16, mK 16, S01.163

Drinkwater, C.C.; Evans, B.A.; Richards, R.I. Sequence and expression of mouse gamma-renin (1988), J. Biol. Chem., 263, 8565-8568.
Organisms: Mus musculus
Protein: male
Substrates and products: Synthetic tetradecapeptide renin substrate + H2O -> Angiotensin I (cleavage at a Leu-Leu bond in a similar fashion to renin)
Molecular weight: nucleotide sequence

Poe, M.; Wu, J.K.; Florance, J.R.; Rodkey, J.A.; Bennett, C.D.; Hoogsteen, K. Purification and properties of renin and gamma-renin from the mouse submaxillary gland (1983), J. Biol. Chem., 258, 2209-2216.
Organisms: Mus musculus
Protein: male
Natural substrates and products: it is proposed that gamma-renin in mouse saliva cleaves peptides which are homologous to angiotensinogen and have potent vasoactivity and action in the central nervous system
Substrates and products: benzoyl-Arg 4-nitroanilide + H2O -> benzoyl-Arg + 4-nitroaniline; no production of angiotensin I from hog angiotensinogen; Synthetic tetradecapeptide renin substrate + H2O -> Angiotensin I
Inhibitors (-): benzamidine (inhibitis cleavage of synthetic tetradecapeptide renin substrate, competitive inhibitor of benzoyl-arginine 4-nitroanilide hydrolysis); diisopropyl fluorophosphate (inhibits cleavage of synthetic tetradecapeptide renin substrate, irreversible inhibition of benzoyl-arginine 4-nitroanilide); pepstatin (inhibits cleavage of synthetic tetradecapeptide renin substrate, competitive inhibitor of benzoyl-arginine 4-nitroanilide hydrolysis)
KM: 0.038 mM for benzoyl-Arg 4-nitroanilide
Source tissue: submandibular gland
Subunits: x * 26000, mouse, SDS-PAGE without reducing agent, x * 7200 + x * 4400, mouse, SDS-PAGE after reduction with 2-mercaptoethanol
Molecular weight: 7200 Da (x * 26000, mouse, SDS-PAGE without reducing agent, x * 7200 + x * 4400, mouse, SDS-PAGE after reduction with 2-mercaptoethanol); 26000 Da (x * 26000, mouse, SDS-PAGE without reducing agent, x * 7200 + x * 4400, mouse, SDS-PAGE after reduction with 2-mercaptoethanol)
Purification: male